iso-12-OPDA <=> 3,7-Didehydrojasmonate
KEGG reaction R13647

## Equation
iso-12-OPDA <=> 3,7-Didehydrojasmonate
